aagr-4, Protein AAGR-4 (Caenorhabditis elegans)

Lipid-related gene in the LIPID MAPS Proteome Database (LMP008028). Gene ID 180400. UniProt O17352.

Synonyms: CELE_F52D1.1
GO function: carbohydrate binding (IEA); hydrolase activity, hydrolyzing O-glycosyl compounds (IEA)
GO process: carbohydrate metabolic process (IEA)
Domains: Gal_mutarotase_SF_dom; Glyco_hydro_31; Glyco_hydro_31_N_dom; Glycoside hydrolase superfamily